phytyl diphosphate biosynthesis

Source: MetaCyc pathway diagram

Identifier: PWY-5063

Processes:
1. NADPH + H+ + GGPP => NADP+ + dihydrogeranylgeranyl diphosphate
   catalysed by: ChlP [chloroplast membrane]; AT1G74470 [chloroplast]
2. NADPH + H+ + dihydrogeranylgeranyl diphosphate => NADP+ + tetrahydrogeranylgeranyl diphosphate
   catalysed by: ChlP [chloroplast membrane]; AT1G74470 [chloroplast]
3. tetrahydrogeranylgeranyl diphosphate + H+ + NADPH => phytyl diphosphate + NADP+
   catalysed by: AT1G74470 [chloroplast]; ChlP [chloroplast membrane]
